Reaction: ADP + (6S)-6-beta-Hydroxy-1,4,5,6-tetrahydronicotinamide-adenine dinucleotide 2'-phosphate <-> Phosphate + H+ + NADPH + AMP (SABIO-RK)

Escherichia coli: ADP-dependent NAD(P)H-hydrate dehydratase (EC 4.2.1.136), J7QB65. Source: Extremely conserved ATP- or ADP-dependent enzymatic system for nicotinamide nucleotide repair (PMID 21994945).
  - (6S)-6-beta-Hydroxy-1,4,5,6-tetrahydronicotinamide-adenine dinucleotide 2'-phosphate + ADP => AMP + H+ + NADPH + Phosphate; rate law Michaelis-Menten; recombinant; pH 7.1, 30 °C; Vmax 1.467e-05 ± 1.333e-06 mol s^-1 g^-1, Km((6S)-6-beta-Hydroxy-1,4,5,6-tetrahydronicotinamide-adenine dinucleotide 2'-phosphate) 8.6e-07 ± 3.2e-07 M, kcat/Km((6S)-6-beta-Hydroxy-1,4,5,6-tetrahydronicotinamide-adenine dinucleotide 2'-phosphate) 1.002e+06 M^-1 s^-1